Pathway: isopentenyl diphosphate biosynthesis via DXP pathway
Organism: Corynebacterium glutamicum (strain ATCC 13032 / DSM 20300 / JCM 1318 / BCRC 11384 / CCUG 27702 / LMG 3730 / NBRC 12168 / NCIMB 10025 / NRRL B-2784 / 534)

Class: Isoprenoid biosynthesis

Sub-pathway: isopentenyl diphosphate from 1-deoxy-D-xylulose 5-phosphate
Step 1 of 6: 1-deoxy-D-xylulose 5-phosphate reductoisomerase, gene dxr (Cgl2016), UniProt Q8NP10, EC 1.1.1.267
  1-deoxy-D-xylulose 5-phosphate + NADPH + H(+) => 2-C-methyl-D-erythritol 4-phosphate + NADP(+) [RHEA:13717]
  Cofactors: Mg(2+), Mn(2+)
  Evidence for the pathway: by sequence model
Step 2 of 6: 2-C-methyl-D-erythritol 4-phosphate cytidylyltransferase, gene ispD (Cgl2660), UniProt Q8NMB8, EC 2.7.7.60
  2-C-methyl-D-erythritol 4-phosphate + CTP + H(+) = 4-CDP-2-C-methyl-D-erythritol + diphosphate [RHEA:13429]
  Function: Catalyzes the formation of 4-diphosphocytidyl-2-C-methyl-D-erythritol from CTP and 2-C-methyl-D-erythritol 4-phosphate (MEP).
  Evidence for the pathway: by sequence model
Step 3 of 6: 4-diphosphocytidyl-2-C-methyl-D-erythritol kinase, gene ispE (Cgl0911), UniProt Q8NRY0, EC 2.7.1.148
  4-CDP-2-C-methyl-D-erythritol + ATP = 4-CDP-2-C-methyl-D-erythritol 2-phosphate + ADP + H(+) [RHEA:18437]
  Evidence for the pathway: by sequence model
Step 4 of 6: 2-C-methyl-D-erythritol 2,4-cyclodiphosphate synthase, gene ispF (Cgl2659), UniProt Q8NMB9, EC 4.6.1.12
  4-CDP-2-C-methyl-D-erythritol 2-phosphate = 2-C-methyl-D-erythritol 2,4-cyclic diphosphate + CMP [RHEA:23864]
  Cofactors: a divalent metal cation
  Function: Involved in the biosynthesis of isopentenyl diphosphate (IPP) and dimethylallyl diphosphate (DMAPP), two major building blocks of isoprenoid compounds. Catalyzes the conversion of 4-diphosphocytidyl-2-C-methyl-D-erythritol 2-phosphate (CDP-ME2P) to 2-C-methyl-D-erythritol 2,4-cyclodiphosphate (ME-CPP) with a corresponding release of cytidine 5-monophosphate (CMP).
  Evidence for the pathway: by sequence model
Step 5 of 6: 4-hydroxy-3-methylbut-2-en-1-yl diphosphate synthase (flavodoxin), gene ispG (Cgl2014), UniProt Q8NP12, EC 1.17.7.3
  (2E)-4-hydroxy-3-methylbut-2-enyl diphosphate + oxidized [flavodoxin] + H2O + 2 H(+) = 2-C-methyl-D-erythritol 2,4-cyclic diphosphate + reduced [flavodoxin] [RHEA:43604]
  Cofactors: [4Fe-4S] cluster
  Evidence for the pathway: by sequence model
Step 6 of 6: 4-hydroxy-3-methylbut-2-enyl diphosphate reductase, gene ispH (Cgl1026), UniProt Q8NRM2, EC 1.17.7.4
  isopentenyl diphosphate + 2 oxidized [2Fe-2S]-[ferredoxin] + H2O = (2E)-4-hydroxy-3-methylbut-2-enyl diphosphate + 2 reduced [2Fe-2S]-[ferredoxin] + 2 H(+) [RHEA:24488]
  dimethylallyl diphosphate + 2 oxidized [2Fe-2S]-[ferredoxin] + H2O = (2E)-4-hydroxy-3-methylbut-2-enyl diphosphate + 2 reduced [2Fe-2S]-[ferredoxin] + 2 H(+) [RHEA:24825]
  Cofactors: [4Fe-4S] cluster
  Evidence for the pathway: by sequence model
